# JAMET_CWGS_5-11-DAY-HYPOCOTYL_UP

Organism: Arabidopsis thaliana
Source: PlantGSEA

Up- regulated Cell Wall Genes (CWGs) with detecTable levels of transcripts in 5- and 11-day-old hypocotyls (File 1 PubmedID:19878582)

Genes (150):
- AGP26 (arabinogalactan protein 26)
- ENODL13 (early nodulin-like protein 13)
- XTH20 (xyloglucan endotransglucosylase/hydrolase 20)
- AT1G69460 (emp24/gp25L/p24 family/GOLD family protein)
- AT1G27120 (Galactosyltransferase family protein)
- AT5G66390 (Peroxidase superfamily protein)
- GER1 (GDP-4-keto-6-deoxymannose-3,5-epimerase-4-reductase 1)
- BETAG4 (beta-1,3-glucanase 4)
- ENODL18 (early nodulin-like protein 18)
- SKS2 (SKU5 similar 2)
- UCC3 (uclacyanin 3)
- ENODL2 (early nodulin-like protein 2)
- AT3G27400 (Pectin lyase-like superfamily protein)
- AT1G68850 (Peroxidase superfamily protein)
- AT1G77810 (Galactosyltransferase family protein)
- AT5G53340 (Galactosyltransferase family protein)
- AGP10 (arabinogalactan protein 10)
- AT3G15720 (Pectin lyase-like superfamily protein)
- AT3G05610 (Plant invertase/pectin methylesterase inhibitor superfamily)
- SBT3.12 (subtilase 3.12)
- AT5G50660 (transmembrane protein, putative (DUF 3339))
- GH9B17 (glycosyl hydrolase 9B17)
- PRX52 (Peroxidase superfamily protein)
- CSLA03 (cellulose synthase-like A3)
- AT5G40960 (transmembrane protein, putative (DUF 3339))
- GATL4 (galacturonosyltransferase-like 4)
- ENODL14 (early nodulin-like protein 14)
- AT2G38390 (Peroxidase superfamily protein)
- MUR1 (NAD(P)-binding Rossmann-fold superfamily protein)
- GH9A1 (glycosyl hydrolase 9A1)
- AGP20 (arabinogalactan protein 20)
- GAUT15 (galacturonosyltransferase 15)
- COBL2 (COBRA-like protein 2 precursor)
- AT3G27200 (Cupredoxin superfamily protein)
- CSLE1 (cellulose synthase like E1)
- AT3G62820 (Plant invertase/pectin methylesterase inhibitor superfamily protein)
- 4CL1 (4-coumarate:CoA ligase 1)
- AT5G20560 (Glycosyl hydrolase superfamily protein)
- AT4G37530 (Peroxidase superfamily protein)
- ENODL20 (early nodulin-like protein 20)
- AT2G18150 (Peroxidase superfamily protein)
- AT1G62760 (Plant invertase/pectin methylesterase inhibitor superfamily protein)
- AXS1 (UDP-D-apiose/UDP-D-xylose synthase 1)
- UGE1 (UDP-D-glucose/UDP-D-galactose 4-epimerase 1)
- AGP12 (arabinogalactan protein 12)
- ENODL19 (early nodulin-like protein 19)
- AT3G01950 (peroxidase (DUF 3339))
- LAC3 (laccase 3)
- AT4G37520 (Peroxidase superfamily protein)
- LRX2 (leucine-rich repeat/extensin 2)
- AT4G24780 (Pectin lyase-like superfamily protein)
- GAUT3 (galacturonosyltransferase 3)
- PAL4 (phenylalanine ammonia-lyase 4)
- AGP25 (arabinogalactan protein 25)
- GH9A3 (glycosyl hydrolase 9A3)
- ENODL1 (early nodulin-like protein 1)
- ENODL17 (early nodulin-like protein 17)
- CSLA11 (cellulose synthase like A11)
- AT5G06730 (Peroxidase superfamily protein)
- AT5G58090 (O-Glycosyl hydrolases family 17 protein)
- AGP41 (arabinogalactan protein 41)
- p24delta5 (emp24/gp25L/p24 family/GOLD family protein)
- AT1G60590 (Pectin lyase-like superfamily protein)
- XSP1 (xylem serine peptidase 1)
- ENODL9 (early nodulin-like protein 9)
- TPP2 (tripeptidyl peptidase ii)
- CSLC6 (Cellulose-synthase-like C6)
- AT3G55140 (Pectin lyase-like superfamily protein)
- AT3G11420 (beta-1,3-N-acetylglucosaminyltransferase lunatic protein, putative (DUF604))
- AT4G13990 (Exostosin family protein)
- AT3G22800 (Leucine-rich repeat (LRR) family protein)
- EXPA6 (expansin A6)
- AT4G25260 (Plant invertase/pectin methylesterase inhibitor superfamily protein)
- EXP3 (Barwin-like endoglucanases superfamily protein)
- AT4G28360 (Ribosomal protein L22p/L17e family protein)
- AGP22 (arabinogalactan protein 22)
- AGP4 (arabinogalactan protein 4)
- EXPA20 (expansin A20)
- AT3G14960 (Galactosyltransferase family protein)
- XXT4 (Galactosyl transferase GMA12/MNN10 family protein)
- BGAL17 (beta-galactosidase 17)
- EXLB1 (expansin-like B1)
- ENODL15 (early nodulin-like protein 15)
- AT4G24430 (Rhamnogalacturonate lyase family protein)
- AT2G41480 (peroxidase superfamily protein)
- AT1G32860 (Glycosyl hydrolase superfamily protein)
- EXPA2 (expansin A2)
- AT3G47380 (Plant invertase/pectin methylesterase inhibitor superfamily protein)
- UGE2 (UDP-D-glucose/UDP-D-galactose 4-epimerase 2)
- LAC5 (laccase 5)
- AT4G19750 (Glycosyl hydrolase family protein with chitinase insertion domain-containing protein)
- AT1G70720 (Plant invertase/pectin methylesterase inhibitor superfamily protein)
- GolS2 (galactinol synthase 2)
- AGP15 (arabinogalactan protein 15)
- AT4G19010 (AMP-dependent synthetase and ligase family protein)
- PME1 (pectin methylesterase 1)
- AT2G27500 (Glycosyl hydrolase superfamily protein)
- LAC12 (laccase 12)
- AT4G36430 (Peroxidase superfamily protein)
- AT2G35380 (Peroxidase superfamily protein)
- AT5G40970 (hypothetical protein (DUF 3339))
- AT1G70630 (Nucleotide-diphospho-sugar transferase family protein)
- AT5G53810 (O-methyltransferase family protein)
- AT1G14890 (Plant invertase/pectin methylesterase inhibitor superfamily protein)
- AT2G22420 (Peroxidase superfamily protein)
- AT3G01940 (transmembrane protein, putative (DUF 3339))
- XTH24 (xyloglucan endotransglucosylase/hydrolase 24)
- BCB (blue-copper-binding protein)
- XT1 (xylosyltransferase 1)
- AT5G64640 (Plant invertase/pectin methylesterase inhibitor superfamily)
- C/VIF2 (cell wall / vacuolar inhibitor of fructosidase 2)
- AT5G64110 (Peroxidase superfamily protein)
- EXPA12 (expansin 12)
- EXPA10 (expansin A10)
- EXPA1 (expansin A1)
- AT1G23205 (Plant invertase/pectin methylesterase inhibitor superfamily protein)
- PAL1 (PHE ammonia lyase 1)
- AT5G62350 (Plant invertase/pectin methylesterase inhibitor superfamily protein)
- AT1G33250 (beta-1,3-n-acetylglucosaminyltransferase radical fringe protein, putative (DUF604))
- ARAD2 (Exostosin family protein)
- EXPB3 (expansin B3)
- XTH10 (xyloglucan endotransglucosylase/hydrolase 10)
- AT1G72230 (Cupredoxin superfamily protein)
- AT1G20270 (2-oxoglutarate (2OG) and Fe(II)-dependent oxygenase superfamily protein)
- AT4G16260 (Glycosyl hydrolase superfamily protein)
- AT3G24480 (Leucine-rich repeat (LRR) family protein)
- AGP5 (arabinogalactan protein 5)
- AGP1 (arabinogalactan protein 1)
- AT4G26220 (S-adenosyl-L-methionine-dependent methyltransferases superfamily protein)
- AGP9 (arabinogalactan protein 9)
- p24beta2 (emp24/gp25L/p24 family/GOLD family protein)
- AT4G26940 (Galactosyltransferase family protein)
- FLA3 (FASCICLIN-like arabinogalactan protein 3 precursor)
- ENODL10 (early nodulin-like protein 10)
- AT5G26330 (Cupredoxin superfamily protein)
- AT-P4H-1 (P4H isoform 1)
- AT3G55790 (uncharacterized protein)
- PMEI2 (pectin methylesterase inhibitor 2)
- AT5G18900 (2-oxoglutarate (2OG) and Fe(II)-dependent oxygenase superfamily protein)
- AT1G57620 (emp24/gp25L/p24 family/GOLD family protein)
- CAD1 (cinnamyl-alcohol dehydrogenase)
- AT3G49330 (Plant invertase/pectin methylesterase inhibitor superfamily protein)
- AT1G14010 (emp24/gp25L/p24 family/GOLD family protein)
- AT2G01610 (Plant invertase/pectin methylesterase inhibitor superfamily protein)
- C/VIF1 (cell wall / vacuolar inhibitor of fructosidase 1)
- AT4G33970 (Leucine-rich repeat (LRR) family protein)
- PME31 (pectin methylesterase 31)
- AT5G07475 (Cupredoxin superfamily protein)
- AT2G15880 (Leucine-rich repeat (LRR) family protein)
- AT4G25600 (Oxoglutarate/iron-dependent oxygenase)

Collection: Literature
